Ligand: compound 30 [PMID: 15953724]
Type: synthetic organic

Targets:
1. mPGES1 [PTGES] (inhibitor, inhibition, selective; pIC50 8.5; human; PMID 15953724)
2. mPGES2 [PTGES2] (inhibitor, inhibition; pIC50 6.0; human; PMID 15953724)